Curated chemical-gene interactions, Comparative Toxicogenomics Database
Organism: Homo sapiens

The compound results in increased expression of mRNA:
- CTSD, GREB1, PGR (PMID 31393563)

Interactions in context:
- the compound inhibits the reaction [ABCB1 protein results in increased uptake of Digoxin] (PMID 16904803)
- [4-cymene co-treated with beta-pinene co-treated with the compound co-treated with cuminol] results in increased activity of AHR protein (PMID 29191726)
- [4-cymene co-treated with the compound co-treated with Thymol co-treated with carvacrol] inhibits the reaction [Tetrachlorodibenzodioxin results in increased activity of AHR protein] (PMID 29191726)
- [4-cymene co-treated with the compound co-treated with Thymol co-treated with carvacrol] results in increased activity of AHR protein (PMID 29191726)
- [4-cymene co-treated with the compound co-treated with Thymol] inhibits the reaction [Tetrachlorodibenzodioxin results in increased activity of AHR protein] (PMID 29191726)
- [4-cymene co-treated with the compound co-treated with Thymol] results in increased activity of AHR protein (PMID 29191726)
- the compound inhibits the reaction [Testosterone results in increased activity of AR protein] (PMID 31393563)
- the compound inhibits the reaction [Testosterone results in increased expression of CYP4F8 mRNA] (PMID 31393563)
- Fulvestrant inhibits the reaction [the compound results in increased expression of PGR mRNA] (PMID 31393563)
- the compound inhibits the reaction [Testosterone results in increased expression of SEC14L2 mRNA] (PMID 31393563)

Compound: gamma-terpinene (MeSH C018669)
